1-deoxy-D-xylulose 5-phosphate biosynthesis in Roseobacter denitrificans (strain ATCC 33942 / OCh 114) (Erythrobacter sp. (strain OCh 114)) (Roseobacter denitrificans)

Class: Metabolic intermediate biosynthesis

Sub-pathway: 1-deoxy-D-xylulose 5-phosphate from D-glyceraldehyde 3-phosphate and pyruvate
Step 1 of 1: 1-deoxy-D-xylulose-5-phosphate synthase 1, gene dxs1 (RD1_0101), UniProt Q16DV7, EC 2.2.1.7
  D-glyceraldehyde 3-phosphate + pyruvate + H(+) = 1-deoxy-D-xylulose 5-phosphate + CO2 [RHEA:12605]
  Cofactors: Mg(2+), thiamine diphosphate
  Function: Catalyzes the acyloin condensation reaction between C atoms 2 and 3 of pyruvate and glyceraldehyde 3-phosphate to yield 1-deoxy-D-xylulose-5-phosphate (DXP).
  Evidence for the pathway: by sequence model
Step 1 of 1: 1-deoxy-D-xylulose-5-phosphate synthase 2, gene dxs2 (RD1_0548), UniProt Q16CP0, EC 2.2.1.7
  D-glyceraldehyde 3-phosphate + pyruvate + H(+) = 1-deoxy-D-xylulose 5-phosphate + CO2 [RHEA:12605]
  Cofactors: Mg(2+), thiamine diphosphate
  Evidence for the pathway: by sequence model
